Pathway: L-lysine biosynthesis via AAA pathway
Organism: Aspergillus oryzae (strain ATCC 42149 / RIB 40) (Yellow koji mold)

Class: Amino-acid biosynthesis

Sub-pathway: L-alpha-aminoadipate from 2-oxoglutarate
Step 3 of 5: Homoaconitase, mitochondrial, gene lys4, UniProt Q2U9G3, EC 4.2.1.36
  (2R,3S)-homoisocitrate = cis-homoaconitate + H2O [RHEA:15485]
  Cofactors: [4Fe-4S] cluster
  Location: Mitochondrion
